Causal activity model. Organism: Danio rerio.

1. activity of wnt11 [PMID 31488837]
   is causally upstream of or within neuromast development [PMID 31488837]
2. activity of fzd7b [PMID 31488837]
   is causally upstream of or within neuromast development [PMID 31488837]
3. activity of fzd7a [PMID 31488837]
   is causally upstream of or within neuromast development [PMID 31488837]
4. activity of gpc4 [PMID 31488837]
   is causally upstream of or within neuromast development [PMID 31488837]
5. activity of vangl2 [PMID 31488837]
   is causally upstream of or within neuromast development [PMID 31488837]
6. activity of scrib [PMID 31488837]
   is causally upstream of or within neuromast development [PMID 31488837]
Other statements:
- fzd7a
- fzd7b
- molecular_function
- neuromast development
- vangl2
- wnt11

Gene products: fzd7a, fzd7b, gpc4, scrib, vangl2, wnt11

Model: ZDB-PUB-190907-3 hair cell orientation